Causal activity model. Organism: Danio rerio.

1. activity of wars1 [mutant phenotype: PMID 35815345]
   is causally upstream of or within auditory receptor cell development [mutant phenotype: PMID 35815345]

2. activity of wars1 [mutant phenotype: PMID 35815345]
   is causally upstream of or within embryonic neurocranium morphogenesis [mutant phenotype: PMID 35815345]

Gene products: wars1

Model: neurodevelopment and auditory function enabled by wars1 (D.rerio)